Pathway figure: Identification of cardiomyopathy-related core genes through human metabolic networks and expression data
Paper: Identification of cardiomyopathy-related core genes through human metabolic networks and expression data. Zherou Rong, et al. BMC Genomics. 2022;23:47. PMC8753885, F3
Automatic matches of the figure's words to Homo sapiens gene names (unchecked): PNP, NUDT2, ADSS2, ADSS1, GMPR, GMPR2, COMP, OMP, PKLR, RRM2B, RRM2, RRM1, NME3, NME1, NME6, NME7, NME2, AK5, GUK1, IDE, TH, GLA, APP

Caption: Purine metabolism pathway []. The red rectangles indicate the core genes in the cardiomyopathy risk module, and the blue ones indicate the non-core genes
